Vmn1r13 (MGI:MGI:2148526)
GO-CAM causal activity model. Organism: Mus musculus.

Annotated activities:
- Vmn1r13 acts causally upstream of or within hematopoietic progenitor cell differentiation [PMID 24029230]
- Vmn1r13 acts causally upstream of or within sensory perception of chemical stimulus [PMID 11116090]
- Vmn1r13 has signaling receptor activity [PMID 11116090]